MNXR113717: 13-desoxyterpendole I,NADPH:oxygen oxidoreductase

Reaction: 13-Desoxyterpendole I (MNXM1100325) + H(+) (MNXM1) + O2 (MNXM735438) + NADPH (MNXM738702) = Terpendole I (MNXM1100326) + NADP(+) (MNXM5) + H2O (WATER)
Mass and charge balanced.
EC numbers: 1.14.13.-

The same reaction in each source database:
- KEGG R10366 (13-desoxyterpendole I,NADPH:oxygen oxidoreductase): 13-Desoxyterpendole I + NADPH + H+ + Oxygen <=> Terpendole I + NADP+ + H2O
- ModelSEED rxn40185 (13-desoxyterpendole I,NADPH:oxygen oxidoreductase): NADPH + O2 + H+ + 13-Desoxyterpendole I = H2O + NADP + Terpendole I
